# elongin BC and Polycomb repressive complex 2-associated protein
KEGG ortholog K26259
Symbol: EPOP

[Pathways]
- Polycomb repressive complex (map03083)

[Functional classification]
- KEGG Orthology (KO) > Brite Hierarchies > Protein families: genetic information processing > Chromosome and associated proteins
- Chromosome and associated proteins > Eukaryotic type > Histone modification proteins > Polycomb repressive complex (PRC) and associated proteins > PRC2.1

[Genes in model organisms]
- Homo sapiens (human): EPOP
- Mus musculus (house mouse): Epop
- Rattus norvegicus (rat): Epop

[References]
- Beringer M et al. EPOP Functionally Links Elongin and Polycomb in Pluripotent Stem Cells. Mol Cell 64:645-658 (2016) doi:10.1016/j.molcel.2016.10.018
